alaS
Escherichia coli K-12 MG1655, RegulonDB 14.5

Location: 2819381-2822011, reverse strand
Promoter sequences: the transcription start is the capital letter

Genes in order:
1. alaS (b2697): alanine—tRNA ligase/DNA-binding transcriptional repressor

Transcription units:
- alaS, from promoter alaSp, start -79 from alaS, sequence tttgccgactgaacgcatacggtattttacttcccagtcaagaaaacttatcttattcccActtttcagttaccagcccgg; repressed by AlaS-L-alanine. Strong evidence, PMID 6264314, 31964733.
